Class: protein

Ligands:
BIIB021 (inhibitor, inhibition; pIC50 8.7; human; PMID 24332488)
SNX0723 (inhibitor, inhibition, selective; pIC50 8.5; human; PMID 24332488)
alvespimycin (inhibitor, inhibition, selective; pIC50 8.4; human; PMID 18929486)
ganetespib (inhibitor, inhibition; pIC50 8.3; human; PMID 23965125)
ganetespib (inhibitor, inhibition; pKd 9.0; human)
retaspimycin hydrochloride (inhibitor, inhibition, selective; pEC50 6.9; human; PMID 16854066)

Target: heat shock protein 90 alpha family class A member 1
Family: Heat shock proteins
Genes: human HSP90AA1; mouse Hsp90aa1; rat Hsp90aa1